Organism: Methanocella arvoryzae (strain DSM 22066 / NBRC 105507 / MRE50)

Sub-pathway: 5-formamido-1-(5-phospho-D-ribosyl)imidazole-4-carboxamide from 5-amino-1-(5-phospho-D-ribosyl)imidazole-4-carboxamide (formate route)
Step 1 of 1: 5-formaminoimidazole-4-carboxamide-1-(beta)-D-ribofuranosyl 5'-monophosphate synthetase, gene purP (UNCMA_07850), UniProt Q0W2C6, EC 6.3.4.23
  5-amino-1-(5-phospho-beta-D-ribosyl)imidazole-4-carboxamide + formate + ATP = 5-formamido-1-(5-phospho-D-ribosyl)imidazole-4-carboxamide + ADP + phosphate [RHEA:24836]
  Cofactors: Mg(2+), Mn(2+)
  Function: Catalyzes the ATP- and formate-dependent formylation of 5-aminoimidazole-4-carboxamide-1-beta-d-ribofuranosyl 5'-monophosphate (AICAR) to 5-formaminoimidazole-4-carboxamide-1-beta-d-ribofuranosyl 5'-monophosphate (FAICAR) in the absence of folates.
  Evidence for the pathway: by sequence model

Sub-pathway: IMP from 5-formamido-1-(5-phospho-D-ribosyl)imidazole-4-carboxamide
Step 1 of 1: IMP cyclohydrolase, gene purO (UNCMA_22650), UniProt Q0W6S4, EC 3.5.4.10
  IMP + H2O = 5-formamido-1-(5-phospho-D-ribosyl)imidazole-4-carboxamide [RHEA:18445]
  Evidence for the pathway: by sequence model

Sub-pathway: N(1)-(5-phospho-D-ribosyl)glycinamide from 5-phospho-alpha-D-ribose 1-diphosphate
Step 2 of 2: Phosphoribosylamine--glycine ligase, gene purD (UNCMA_22460), UniProt Q0W6Q4, EC 6.3.4.13
  5-phospho-beta-D-ribosylamine + glycine + ATP = N(1)-(5-phospho-beta-D-ribosyl)glycinamide + ADP + phosphate + H(+) [RHEA:17453]
  Cofactors: Mg(2+), Mn(2+)
  Evidence for the pathway: by sequence model

Sub-pathway: N(2)-formyl-N(1)-(5-phospho-D-ribosyl)glycinamide from N(1)-(5-phospho-D-ribosyl)glycinamide (formate route)
Step 1 of 1: Formate-dependent phosphoribosylglycinamide formyltransferase, gene purT (UNCMA_15500), UniProt Q0W4L8, EC 6.3.1.21
  N(1)-(5-phospho-beta-D-ribosyl)glycinamide + formate + ATP => N(2)-formyl-N(1)-(5-phospho-beta-D-ribosyl)glycinamide + ADP + phosphate + H(+) [RHEA:24829]
  Evidence for the pathway: by sequence model

Pathway: IMP biosynthesis via de novo pathway (purine metabolism) in Methanocella arvoryzae (strain DSM 22066 / NBRC 105507 / MRE50).
